INTS14: pathway-derived functional interactions
Reactome functional interaction network. Organism: Homo sapiens.

INTS14 is acted on by [activation] PCF11, SSU72, SUPT4H1, SUPT5H.
INTS14 is acted on by [catalysis, same complex, shared input] CCNK, CCNT1, CCNT2, CDK7, CDK9, GTF2A1, GTF2A2, GTF2B, GTF2E1, GTF2E2, GTF2F1, GTF2F2, POLR2A, POLR2B, POLR2C, POLR2D, POLR2E, POLR2F, POLR2G, POLR2H, POLR2I, POLR2J, POLR2K, POLR2L, POU2F1, POU2F2, RPAP2, RPRD1A, RPRD1B, RPRD2, SNAPC1, SNAPC2, SNAPC3, SNAPC4, SNAPC5, SP1, TAF11, TAF13, TAF5, TAF6, TAF8, TAF9, TBP, ZNF143.
INTS14 is functionally linked, without direction, to [same complex, shared input] ELL, ELL2, ELL3, ICE1, ICE2, NCBP1, NCBP2, PHAX, SRRT, ZC3H8.
INTS14 is functionally linked, without direction, to [same complex] INTS1, INTS10, INTS11, INTS12, INTS13, INTS2, INTS3, INTS4, INTS5, INTS6, INTS7, INTS8, INTS9, NABP1, NABP2.